A KEGG ortholog group

[Pathways]
  Cytokine-cytokine receptor interaction (map04060)

[Functional classification]
  KEGG Orthology (KO) > Brite Hierarchies > Protein families: signaling and cellular processes > Cytokines and neuropeptides
  Cytokines and neuropeptides > Cytokines > Tumor necrosis fators

The ortholog described above: tumor necrosis factor ligand superfamily member 18
KEGG ortholog K05479
Symbol: TNFSF18, GITRL

[Genes in model organisms]
  Homo sapiens (human): TNFSF18
  Mus musculus (house mouse): Tnfsf18
  Rattus norvegicus (rat): Tnfsf18

[Cross-references]
  GO: 0005164

[References]
  Gaur U and Aggarwal BB. Regulation of proliferation, survival and apoptosis by members of the TNF superfamily. Biochem Pharmacol 66:1403-8 (2003) PMID:14555214
  Gurney AL et al. Identification of a new member of the tumor necrosis factor family and its receptor, a human ortholog of mouse GITR. Curr Biol 9:215-8 (1999) PMID:10074428
